FAM120A (Homo sapiens): relations recorded in Comparative Toxicogenomics Database
This database curates links between chemicals and genes. Its gene-to-gene pairs are inferred by rule, often only because both genes are linked to the same chemical, so the cited papers may not show a direct effect.

FAM120A has its expression controlled by INS [PMID 28628672]; NOG [PMID 27188386].
FAM120A has its state changed by AQP7 [PMID 11972053, 32406909]; AQP9 [PMID 11972053, 19341753, 32406909]; AS3MT [PMID 28537708, 32406909]; CTSL [PMID 23968587, 32406909]; GSTO1 [PMID 16930657, 32406909]; OGA; PNP [PMID 12928150, 19248796, 32406909]; SLCO1B1 [PMID 16479312, 32406909].
FAM120A is affected by 2-methylcholine [PMID 21179406]; 3-isobutyl-1-methyl-7H-xanthine [PMID 28628672]; 4,4'-sulfonyldiphenol [PMID 28628672]; Aflatoxin B2 alpha [PMID 30157460]; Delta(9)-tetrahydrocannabinol [PMID 29691375]; aflatoxin B1 [PMID 27153756, 30157460]; arsenite(3-) [PMID 32406909]; atrazine [PMID 22378314]; benzo[a]pyrene [PMID 30157460]; bisphenol A [PMID 25047013, 28628672, 33221593]; bisphenol F [PMID 28628672]; butanal [PMID 26079696]; cadmium dichloride [PMID 26472689]; caffeine [PMID 35688186]; cisplatin [PMID 27594783]; cobalt dichloride [PMID 19320972]; crocidolite asbestos [PMID 29523930]; dexamethasone [PMID 28628672]; dicrotophos [PMID 28302478]; dorsomorphin [PMID 27188386]; doxorubicin [PMID 29803840]; enzyme inhibitor [PMID 23301498]; formaldehyde [PMID 23649840]; hexadecanoic acid [PMID 28073184]; hydralazine [PMID 17183730].
FAM120A is affected by hydrogen peroxide [PMID 18951874]; indometacin [PMID 28628672]; ivermectin [PMID 32959892]; methyl methanesulfonate [PMID 23649840]; methylmercury chloride [PMID 26272509, 27188386]; ozone [PMID 35430440]; paracetamol [PMID 21420995, 22230336]; ribonucleotide; sunitinib [PMID 31533062]; trichostatin A [PMID 24935251]; valproic acid [PMID 17183730, 23179753, 29154799].
FAM120A is in a complex with G3BP1.